MNXR116992: reaction in the MetaNetX namespace

Reaction: 3-dehydro-6alpha-hydroxyteasterone + an oxidized flavin + H2O = a reduced flavin + 3-dehydro-6-deoxoteasterone + O2
Not balanced or not checked.
Compounds:
- 3-dehydro-6alpha-hydroxyteasterone (MNXM147778; chebi:188496), C28H48O4, charge 0, SMILES CC(C)[C@H](C)[C@@H](O)[C@H](O)[C@@H](C)[C@H]1CC[C@H]2[C@@H]3C[C@H](O)[C@H]4CC(=O)CC[C@]4(C)[C@H]3CC[C@]12C
- an oxidized flavin (MNXM729100; chebi:60531), C12H8N4O2*, charge -1, SMILES [*]N1C2=CC(C)=C(C)C=C2N=C2C(=O)[N-]C(=O)N=C21
- H2O (WATER; mnx:WATER), H2O, charge 0, SMILES [H]O[H]
- a reduced flavin (MNXM728238; chebi:62787), C12H11N4O2*, charge 0, SMILES [*]N1C2=CC(C)=C(C)C=C2NC2=C1NC(=O)NC2=O
- 3-dehydro-6-deoxoteasterone (MNXM732213; chebi:20710), C28H48O3, charge 0, SMILES CC(C)[C@H](C)[C@@H](O)[C@H](O)[C@@H](C)[C@H]1CC[C@H]2[C@@H]3CC[C@H]4CC(=O)CC[C@]4(C)[C@H]3CC[C@]12C
- O2 (MNXM735438; chebi:15379), O2, charge 0, SMILES O=O

The same reaction in each source database:
- MetaCyc RXN-11535: 3-dehydro-6-deoxoteasterone + dioxygen + a reduced [NADPH-hemoprotein reductase] => 3-dehydro-6-hydroxyteasterone + H2O + an oxidized [NADPH-hemoprotein reductase]
